Caption: Schematic representation of CD157-mediated survival in AML cells. CD157 binding to fibronectin in AML cells promotes structural and functional interaction of CD157 with specific integrins. This activates intracellular signals leading to phosphorylation of AKT, mTOR and its downstream substrates p70S6K, pS6 ribosomal protein, 4E-BP1, and ERK. In turn, phosphorylated AKT inactivates its major target GSK-3β, which loses its pro-apoptotic function and favors the stabilization of Mcl-1. The increased expression of Mcl-1 strengthens its ability to sequester Bim and Bak, thus precluding the Bak/Bax oligomerization at the mitochondrial outer membrane, which is required for cytochrome c release and is considered a key step in apoptosis. S63845 binds to the BH3-binding groove of Mcl-1 releasing Bim and Bak and enabling the activation of the Bax/Bak-dependent apoptotic pathway. This results in outer mitochondrial membrane permeabilization and release of cytochrome c into the cytosol leading to activation of the caspase cascade.
Paper: CD157 signaling promotes survival of acute myeloid leukemia cells and modulates sensitivity to cytarabine through regulation of anti-apoptotic Mcl-1. Yuliya Yakymiv, et al. Sci Rep. 2021;11:21230. PMC8551154, F6
Pathway figure: CD157 signaling promotes survival of acute myeloid leukemia cells and modulates sensitivity to cytarabine through regulation of anti-apoptotic Mcl-1
